A glycan

[Properties]
* Mass: 650.6
* Composition: (Gal)3 (LFuc)1

The glycan described above: (Gal)3 (LFuc)1
KEGG glycan G07851

[Cross-references]
* CCSD
* GlyTouCan: G74768WF
* JCGGDB: JCGG-STR013517
